# Tromethamine (USP)
KEGG drug D00396
Also called: Trometamol (JAN/INN); THAM (TN)

## Properties
* Formula: C4H11NO3
* Exact mass: 121.0739
* Mol weight: 121.14

## Efficacy
* Alkalizer, Anti-acidosis

## Classification
* Anatomical Therapeutic Chemical (ATC) classification > B BLOOD AND BLOOD FORMING ORGANS > B05 BLOOD SUBSTITUTES AND PERFUSION SOLUTIONS > B05B I.V. SOLUTIONS > B05BB Solutions affecting the electrolyte balance > B05BB03 Trometamol
* Anatomical Therapeutic Chemical (ATC) classification > B BLOOD AND BLOOD FORMING ORGANS > B05 BLOOD SUBSTITUTES AND PERFUSION SOLUTIONS > B05X I.V. SOLUTION ADDITIVES > B05XX Other i.v. solution additives > B05XX02 Trometamol

## Comment
* Same as: C07182
* ATC code: B05BB03 B05XX02
* Product: D00396<US>
* Product (mixture): D04981<JP>

## Cross-references
* CAS: 77-86-1
* PubChem: 7847462
* PDB-CCD: TRS[PDBj]
* LigandBox: D00396
* NIKKAJI: J4.214E
